Pathway: ubiquinone biosynthesis
Organism: Variovorax paradoxus (strain S110)

Class: Cofactor biosynthesis

Member: 3-demethoxyubiquinol 3-hydroxylase, gene coq7 (Vapar_1087), UniProt C5CPL7, EC 1.14.99.60
  a 5-methoxy-2-methyl-3-(all-trans-polyprenyl)benzene-1,4-diol + AH2 + O2 = a 3-demethylubiquinol + A + H2O [RHEA:50908]
  Cofactors: Fe cation
  Location: Cell membrane; Peripheral membrane protein
  Function: Catalyzes the hydroxylation of 2-nonaprenyl-3-methyl-6-methoxy-1,4-benzoquinol during ubiquinone biosynthesis.
  Evidence for the pathway: by sequence model
Regulator: Probable protein kinase UbiB, gene ubiB (Vapar_4126), UniProt C5CWY2, EC 2.7.-.-
  Location: Cell inner membrane; Single-pass membrane protein
  Function: Is probably a protein kinase regulator of UbiI activity which is involved in aerobic coenzyme Q (ubiquinone) biosynthesis.
